Organism: Avena sativa (Oat)

Sub-pathway: agmatine from L-arginine
Step 1 of 1: Arginine decarboxylase, gene SPE1, UniProt P22220, EC 4.1.1.19
  L-arginine + H(+) = agmatine + CO2 [RHEA:17641]
  Cofactors: pyridoxal 5'-phosphate, Mg(2+)

Pathway: agmatine biosynthesis (amine and polyamine biosynthesis) in Avena sativa (Oat).
